MNXR167575: reaction in the MetaNetX namespace

Reaction: dodecanedioyl-CoA (MNXM1092904) + O2 (MNXM735438) = (2E)-dodecenedioyl-CoA (MNXM145959) + H2O2 (MNXM732620)
Mass and charge balanced.
Compounds:
- dodecanedioyl-CoA (MNXM1092904; chebi:76315), C33H51N7O19P3S, charge -5, SMILES CC(C)(COP(=O)([O-])OP(=O)([O-])OC[C@H]1O[C@@H](N2C=NC3=C2N=CN=C3N)[C@H](O)[C@@H]1OP(=O)([O-])[O-])[C@@H](O)C(=O)NCCC(=O)NCCSC(=O)CCCCCCCCCCC(=O)[O-]
- O2 (MNXM735438; chebi:15379), O2, charge 0, SMILES O=O
- (2E)-dodecenedioyl-CoA (MNXM145959; chebi:76340), C33H49N7O19P3S, charge -5, SMILES CC(C)(COP(=O)([O-])OP(=O)([O-])OC[C@H]1O[C@@H](N2C=NC3=C2N=CN=C3N)[C@H](O)[C@@H]1OP(=O)([O-])[O-])[C@@H](O)C(=O)NCCC(=O)NCCSC(=O)/C=C/CCCCCCCCC(=O)[O-]
- H2O2 (MNXM732620; chebi:16240), H2O2, charge 0, SMILES [H]OO[H]

The same reaction in each source database:
- Rhea 39071: dodecanedioyl-CoA + O2 = (2E)-dodecenedioyl-CoA + H2O2
